Organism: Mus musculus

Receptors in cell-cell communication lists:
- Prlr (Prolactin receptor): listed by CellTalkDB; PMID 28245452

Ligand: Prl5a1
Protein name: Prolactin-5A1